Phenolphthalein
Homo sapiens, Comparative Toxicogenomics Database, MeSH D020113

Phenolphthalein results in decreased activity of protein:
- AKR1C1, AKR1C2, AKR1C3, AKR1C4 (PMID 12604236)
- TYMS (PMID 21696158)

Phenolphthalein binds to protein:
- ESR1 (PMID 12598185)
- SHBG (PMID 25349334)

Phenolphthalein results in increased activity of protein:
- ESR1 (PMID 25012808)

Interactions in context:
- Phenolphthalein inhibits the reaction [AKR1C1 protein affects the susceptibility to Oxaliplatin] (PMID 23933386)
- Phenolphthalein inhibits the reaction [AKR1C3 protein affects the susceptibility to Oxaliplatin] (PMID 23933386)
- Phenolphthalein binds to and results in decreased activity of ESR1 protein (PMID 25012808)
- Phenolphthalein inhibits the reaction [GSTP1 protein results in increased metabolism of 1-chloro-2,4-dinitrobenzene-glutathione conjugate] (PMID 23769903)
- Phenolphthalein binds to and results in increased activity of NR1I2 protein (PMID 20869355)
- Phenolphthalein binds to and results in decreased activity of NR1I3 protein alternative form (PMID 20869355)
- Phenolphthalein binds to and results in increased activity of NR1I3 protein alternative form (PMID 20869355)
- UGT2B15 protein results in increased glucuronidation of Phenolphthalein (PMID 8399210)
- UGT2B15 protein results in increased glucuronidation of Phenolphthalein analog (PMID 8399210)
- UGT2B15 protein results in increased metabolism of Phenolphthalein (PMID 7835232)
